EC 2.3.1.197: dTDP-3-amino-3,6-dideoxy-alpha-D-galactopyranose 3-N-acetyltransferase (BRENDA)
Reaction: acetyl-CoA + dTDP-3-amino-3,6-dideoxy-alpha-D-galactopyranose = CoA + dTDP-3-acetamido-3,6-dideoxy-alpha-D-galactopyranose
Class: Transferases > Acyltransferases > Transferring groups other than aminoacyl groups
Synonyms: dTDP-D-Fucp3N acetylase, FdtC
MetaCyc pathways: dTDP-3-acetamido-alpha-D-fucose biosynthesis

Protein:
- fdtC (Q6T1W7); Aneurinibacillus thermoaerophilus [Pfoestl 2003]

Substrates and products:
- acetyl-CoA + dTDP-3-amino-3,6-dideoxy-alpha-D-galactopyranose -> CoA + dTDP-3-acetamido-3,6-dideoxy-alpha-D-galactopyranose (the enzyme is involved in the biosynthesis of dTDP-3-acetamido-3,6-dideoxy-alpha-D-galactose. The reverse reaction cannot be detected); Aneurinibacillus thermoaerophilus [Pfoestl 2003]

KM:
- 0.061 mM for acetyl-CoA (pH 7.4, 37°C); Aneurinibacillus thermoaerophilus [Pfoestl 2003]
- 0.0667 mM for dTDP-3-amino-3,6-dideoxy-alpha-D-galactopyranose (pH 7.4, 37°C); Aneurinibacillus thermoaerophilus [Pfoestl 2003]

kcat:
- 2.3 s-1 for dTDP-3-amino-3,6-dideoxy-alpha-D-galactopyranose (pH 7.4, 37°C); Aneurinibacillus thermoaerophilus [Pfoestl 2003]
- 3.1 s-1 for acetyl-CoA (pH 7.4, 37°C); Aneurinibacillus thermoaerophilus [Pfoestl 2003]

kcat/KM:
- 3.4 mM-1 s-1 for dTDP-3-amino-3,6-dideoxy-alpha-D-galactopyranose (pH 7.4, 37°C); Aneurinibacillus thermoaerophilus [Pfoestl 2003]
- 50.8 mM-1 s-1 for acetyl-CoA (pH 7.4, 37°C); Aneurinibacillus thermoaerophilus [Pfoestl 2003]

pH optimum:
- 7.4 (assay at); Aneurinibacillus thermoaerophilus [Pfoestl 2003]

Temperature optimum:
- 37 °C (assay at); Aneurinibacillus thermoaerophilus [Pfoestl 2003]
- 50-55 °C; Aneurinibacillus thermoaerophilus [Pfoestl 2003]

Stability:
- to increase the stability, the enzyme is concentrated by ultrafiltration before storage at 4°C or -20°C and supplemented with 50% glycerol; Aneurinibacillus thermoaerophilus [Pfoestl 2003]

Storage:
- 4°C, the concentrated enzyme preparations are stable at 4°C for several months with only a marginal decrease of enzyme activity; Aneurinibacillus thermoaerophilus [Pfoestl 2003]

Cloning:
- overexpression in Escherichia coli; Aneurinibacillus thermoaerophilus [Pfoestl 2003]

Names used:
- dTDP-D-Fucp3N acetylase; Aneurinibacillus thermoaerophilus [Pfoestl 2003]
- FdtC; Aneurinibacillus thermoaerophilus [Pfoestl 2003]

References:
[Pfoestl 2003] Pfoestl, A.; Hofinger, A.; Kosma, P.; Messner, P. Biosynthesis of dTDP-3-acetamido-3,6-dideoxy-alpha-D-galactose in Aneurinibacillus thermoaerophilus L420-91T (2003), J. Biol. Chem., 278, 26410-26417.